Reaction: Phoenicoxanthin (MNXM3530) = canthaxanthin (MNXM3938)
Not balanced or not checked.
Compounds:
- Phoenicoxanthin (MNXM3530; chebi:80216), C40H52O3, charge 0, SMILES CC1=C(/C=C/C(C)=C/C=C/C(C)=C/C=C/C=C(C)/C=C/C=C(C)/C=C/C2=C(C)C(=O)[C@@H](O)CC2(C)C)C(C)(C)CCC1=O
- canthaxanthin (MNXM3938; chebi:3362), C40H52O2, charge 0, SMILES CC1=C(/C=C/C(C)=C/C=C/C(C)=C/C=C/C=C(C)/C=C/C=C(C)/C=C/C2=C(C)C(=O)CCC2(C)C)C(C)(C)CCC1=O

The same reaction in each source database:
- ModelSEED: Canthaxanthin = Adonirubin

Names: canthaxanthin,NADH:oxygen 3-oxidoreductase; BETA-OHASE 1 (BETA-HYDROXYLASE 1); R07568; beta-carotene hydroxylase; BETA-OHASE 1 (BETA-HYDROXYLASE 1); beta-carotene hydroxylase; R_R07568_c
EC numbers: 1.14.13.-; 1.14.13.129 (Transferred entry: 1.14.15.24)
Source identifiers: ModelSEED rxn07399, ModelSEED rxn31342
MetaNetX MNXR135594
